dibutylnitrosamine
Homo sapiens, Comparative Toxicogenomics Database, MeSH C012279

Dibutylnitrosamine results in increased cleavage of protein:
- PARP1 (PMID 17929238)

Interactions in context:
- [CYP2E1 protein co-treated with POR protein co-treated with CYB5B protein] results in increased susceptibility to dibutylnitrosamine (PMID 11733072)
- CYP1A1 protein affects the metabolism of and results in increased activity of dibutylnitrosamine (PMID 11600130)
- [CYP2E1 protein co-treated with POR protein] results in increased susceptibility to dibutylnitrosamine (PMID 11035158)

Effects on cell and tissue processes:
- Ascorbic Acid inhibits the reaction [dibutylnitrosamine results in increased apoptotic process], in HL-60 Cells (PMID 19301245)
- Ascorbic Acid inhibits the reaction [dibutylnitrosamine results in increased apoptotic process], in Hep G2 Cells (PMID 19301245)
- diallyl disulfide inhibits the reaction [dibutylnitrosamine results in increased apoptotic process], in HL-60 Cells (PMID 19301245)
- diallyl disulfide inhibits the reaction [dibutylnitrosamine results in increased apoptotic process], in Hep G2 Cells (PMID 19301245)
- dibutylnitrosamine results in increased apoptotic process, in HL-60 Cells (PMID 17929238, 19301245)
- dibutylnitrosamine results in increased apoptotic process, in Hep G2 Cells (PMID 19301245)
- n-propyl disulfide inhibits the reaction [dibutylnitrosamine results in increased apoptotic process], in HL-60 Cells (PMID 19301245)
- n-propyl disulfide inhibits the reaction [dibutylnitrosamine results in increased apoptotic process], in Hep G2 Cells (PMID 19301245)
- [allyl isothiocyanate co-treated with Ascorbic Acid] inhibits the reaction [dibutylnitrosamine results in increased cellular response to DNA damage stimulus], in Hep G2 Cells (PMID 17582584)
- Ascorbic Acid promotes the reaction [indole-3-carbinol inhibits the reaction [dibutylnitrosamine results in increased cellular response to DNA damage stimulus]], in Hep G2 Cells (PMID 17582584)
- Ascorbic Acid promotes the reaction [phenethyl isothiocyanate inhibits the reaction [dibutylnitrosamine results in increased cellular response to DNA damage stimulus]], in Hep G2 Cells (PMID 17582584)
- dibutylnitrosamine results in increased cellular response to DNA damage stimulus, in Hep G2 Cells (PMID 17582584)
- indole-3-carbinol inhibits the reaction [dibutylnitrosamine results in increased cellular response to DNA damage stimulus], in Hep G2 Cells (PMID 17582584)
- phenethyl isothiocyanate inhibits the reaction [dibutylnitrosamine results in increased cellular response to DNA damage stimulus], in Hep G2 Cells (PMID 17582584)
- [dibutylnitrosamine affects mitotic cell cycle process] which results in increased G0 to G1 transition, in Precursor Cells, B-Lymphoid, Cell Line, Transformed (PMID 35882637)
- [dibutylnitrosamine affects mitotic cell cycle process] which results in decreased G2/M transition of mitotic cell cycle, in Precursor Cells, B-Lymphoid, Cell Line, Transformed (PMID 35882637)
- dibutylnitrosamine affects mitotic cell cycle process, in Precursor Cells, B-Lymphoid, Cell Line, Transformed (PMID 35882637)
- Acetylcysteine inhibits the reaction [dibutylnitrosamine results in increased reactive oxygen species biosynthetic process], in HL-60 Cells (PMID 17929238)
- Ascorbic Acid affects the reaction [dibutylnitrosamine results in increased reactive oxygen species biosynthetic process], in HL-60 Cells (PMID 19301245)
- diallyl disulfide promotes the reaction [dibutylnitrosamine results in increased reactive oxygen species biosynthetic process], in HL-60 Cells (PMID 19301245)
- dibutylnitrosamine results in increased reactive oxygen species biosynthetic process, in HL-60 Cells (PMID 17929238, 19301245)
- n-propyl disulfide inhibits the reaction [dibutylnitrosamine results in increased reactive oxygen species biosynthetic process], in HL-60 Cells (PMID 19301245)
